GalR regulon
Vibrio parahaemolyticus RIMD 2210633, RegPrecise 3

Biological process: Galactose utilization
Effector: Galactose
Regulator family: LacI
Regulator locus tag: VP2393
Regulog: GalR - Vibrionales
Regulator type: Transcription factor
Regulation mode: repressor
Size: 5 genes in 2 operons
Method: comparative genomics reconstruction; positions are relative to the first gene's start codon

Regulated operons:
Operon galR
  Site: AAAAGATAACGTTTACACTA at -149 (score 5.6)
  galR (VP2393): Transcriptional regulator for galactose and lactose utilization, LacI family
Operon galE-galT-galK-galM
  Site: TTGTGGAAACGTTTACACAA at -170 (score 6.3)
  galE (VP2400): UDP-glucose 4-epimerase (EC 5.1.3.2)
  galT (VP2399): Galactose-1-phosphate uridylyltransferase (EC 2.7.7.12)
  galK (VP2398): Galactokinase (EC 2.7.1.6)
  galM (VP2397): Aldose 1-epimerase (EC 5.1.3.3)
